# MYF5
Type: protein
Organism: Homo sapiens
Identifier: P13349
Protein name: Myogenic factor 5

Targets:
- MYF5 up-regulates the activity of Proliferation (phenotype) (indirect). PMID 17495111
- MYF5 up-regulates Skeletal_muscle_differentiation (phenotype) (indirect). PMID 8288123
- MYF5 increases the expression of DES by transcriptional regulation. PMID 8382796
- MYF5 up-regulates the quantity of MIR1-1 (microRNA) by transcriptional regulation (indirect). PMID 21730352
- MYF5 up-regulates the quantity of mir-206 (microRNA) by transcriptional regulation. PMID 16731620